MNXR135866: Lysophospholipase L2 (acyltransferase, 2-acyl-glycerophosphoethanolamine, n-C12:0)

Reaction: 2-Acyl-sn-glycero-3-phosphoethanolamine dodecanoyl + Phosphatidylglycerol didodecanoyl = acyl phosphatidylglycerol dodecanoyl + sn-glycero-3-phosphoethanolamine
Not balanced or not checked.
Compounds:
- 2-Acyl-sn-glycero-3-phosphoethanolamine dodecanoyl (MNXM146494; seedM:cpd15336)
- Phosphatidylglycerol didodecanoyl (MNXM162584; seedM:cpd15535)
- acyl phosphatidylglycerol dodecanoyl (MNXM148029; seedM:cpd15402)
- sn-glycero-3-phosphoethanolamine (MNXM734941; chebi:143890), C5H14NO6P, charge 0, SMILES [NH3+]CCOP(=O)([O-])OC[C@H](O)CO

The same reaction in each source database:
- ModelSEED rxn08824 (Lysophospholipase L2 (acyltransferase, 2-acyl-glycerophosphoethanolamine, n-C12:0); LPLIPAL2ATE120): 2-Acyl-sn-glycero-3-phosphoethanolamine dodecanoyl + Phosphatidylglycerol didodecanoyl = Glycerophosphoethanolamine + acyl phosphatidylglycerol dodecanoyl
